One subsystem of Recon3D, a genome-scale metabolic model of Homo sapiens: 5 reactions and 7 genes.

1. Beta-glucuronidase, lysosomal
   H2O + Hyaluronan → D-Glucuronate + Hyaluronan degradation product 1  (lysosome)
   Genes: GUSB or HYAL3

2. Beta-N-acetylhexosaminidase, lysosomal
   H2O + Hyaluronan degradation product 1 → N-Acetyl-D-glucosamine + Hyaluronan biosynthesis, precursor 1  (lysosome)
   Genes: (HEXA and HEXB) or HEXA or HEXB

3. Beta-glucuronidase, lysosomal
   2 H2O + Hyaluronan biosynthesis, precursor 1 → N-Acetyl-D-glucosamine + D-Glucuronate  (lysosome)
   Genes: GUSB

4. Hyaluronan synthase
   UDP-N-acetyl-D-glucosamine [cytosol] + UDP-D-glucuronate [cytosol] → 2 H+ [cytosol] + Hyaluronan biosynthesis, precursor 1 [extracellular space] + 2 UDP [cytosol]
   Genes: HAS3 or HAS1 or HAS3 or HAS2

5. Hyaluronan synthase
   Hyaluronan biosynthesis, precursor 1 [extracellular space] + UDP-N-acetyl-D-glucosamine [cytosol] + UDP-D-glucuronate [cytosol] → 2 H+ [cytosol] + Hyaluronan [extracellular space] + 2 UDP [cytosol]
   Genes: HAS3 or HAS1 or HAS3 or HAS2

Genes: GUSB, HYAL3, HAS3, HAS1, HAS2, HEXA, HEXB

Subsystem: Hyaluronan metabolism